CLSTN2
Organism: Homo sapiens
Protein name: Calsyntenin-2

Receptors in cell-cell communication lists:
- NRXN1 (Neurexin-1): listed by CellPhoneDB v5; Signaling by Calsyntenin; ligand-receptor; PMID 29100073
- NRXN2 (Neurexin-2): listed by CellPhoneDB v5; Signaling by Calsyntenin; ligand-receptor; PMID 29100073
- NRXN3 (Neurexin-3): listed by CellPhoneDB v5; Signaling by Calsyntenin; ligand-receptor; PMID 29100073